Cholera Toxin
Sus scrofa, Comparative Toxicogenomics Database, MeSH D002772

Cholera Toxin results in increased expression of mRNA:
- CYP11A1 (PMID 11226075)

Interactions in context:
- Cholera Toxin inhibits the reaction [Copper binds to ATP7B protein] (PMID 21084060)
- Dichlorodiphenyl Dichloroethylene inhibits the reaction [Cholera Toxin results in increased expression of CYP11A1 mRNA] (PMID 11226075)
- Methoxychlor promotes the reaction [Cholera Toxin results in increased expression of CYP11A1 mRNA] (PMID 11226075)
